Pathway figure: Activity-dependent synaptic plasticity at the Drosophila larval NMJ
Paper: Activity-Dependent Synaptic Plasticity in Drosophila melanogaster. Yiming Bai, et al. Front Physiol. 2020;11:161. PMC7052306, FIGURE 1
Text mining of the figure suggests these Homo sapiens genes: MMP1, DIP, WG

Caption: Activity-dependent synaptic plasticity at the Drosophila larval NMJ. (A) Calcium accumulation, along with neuronal activity, regulates the calcium/calmodulin-dependent adenylate cyclase, rutabaga. Dunce and rutabaga regulate the level of cAMP. Cell adhesion molecule Fas II and cAMP response element-binding proteins (CREB) are downstream of the cAMP pathway and responsible for increasing sprouting and pre-synaptic transmitter release. PKA and PP1 are also regulated by increased cAMP levels, and they, in turn, regulate CaMKII. The PKA-PP1-CaMKII interaction controls the withdrawal/retraction process through Plexin B receptor and Semaphorin-2a (Sema2a) chemorepulsion. The synaptic localization of Discs large (DLG) regulated by CaMKII controls the clustering of synaptic molecules, such as Fas II or Shaker. (B) The secretion of Wg proteins is enhanced in a calcium-dependent manner. The activation of a bidirectional Wg signaling pathway causes the nuclear import of the C-terminal fragment of Dfrizzled-2 (DFz2, receptor of Wg) at the post-synaptic terminal of NMJ and the rearrangement of pre-synaptic terminal structures involving the Shaggy/GSK-3β kinase, which controls the organization of the cytoskeleton and number of boutons through Futsch at the pre-synaptic terminal of NMJ. Moreover, activated Wnt pathway at the post-synaptic terminal also regulates the localization of glutamate receptors (GluRs) around synaptic boutons.
